Reaction: NAD+ + H2O + 2-Aminomuconate semialdehyde <-> NADH + H+ + 2-Aminomuconate (SABIO-RK)